NAN1 (SGD:S000006047)
Organism: Saccharomyces cerevisiae S288C
Type: Gene Ontology causal activity model

Annotated activities:
- NAN1 has U3 snoRNA binding [direct assay: PMID 12068309]
- NAN1 has mRNA binding [high throughput direct assay: PMID 23222640]
- NAN1 acts in positive regulation of transcription by RNA polymerase I [mutant phenotype: PMID 15489292]
- NAN1 acts in maturation of SSU-rRNA from tricistronic rRNA transcript (SSU-rRNA, 5.8S rRNA, LSU-rRNA) [mutant phenotype: PMID 12068309]
Other statements:
- NAN1 (located in nucleolus) [direct assay: PMID 12068309]
- NAN1 (located in rDNA heterochromatin) [direct assay: PMID 15489292]
- NAN1 (part of 90S preribosome) [high throughput direct assay: PMID 12150911]
- NAN1 (part of small-subunit processome) [direct assay: PMID 12068309]
- NAN1 (part of t-UTP complex) [direct assay: PMID 17515605]